# GRIN1 mutation
KEGG variant 2902v1, Homo sapiens
Type: Loss of function
Gene: GRIN1  glutamate receptor ionotropic, NMDA 1 isoform GluN1-1a precursor

## Variations
  mutations; OmimVar: 138249

## Networks
  Calcium signaling (nt06528)
  Neuroactive ligand signaling (nt06544)

## Diseases
  Early infantile epileptic encephalopathy (H00606)
  Autosomal dominant intellectual developmental disorder (H00773)
  Neurodevelopmental disorder with or without hyperkinetic movements and seizures (H02865)

## References
  Xu XX and Luo JH. Mutations of N-Methyl-D-Aspartate Receptor Subunits in Epilepsy. Neurosci Bull 34:549-565 (2018) doi:10.1007/s12264-017-0191-5
  Lemke JR et al. Delineating the GRIN1 phenotypic spectrum: A distinct genetic NMDA receptor encephalopathy. Neurology 86:2171-8 (2016) doi:10.1212/WNL.0000000000002740
